Reaction: FMNH2 (MNXM1107623) + 4-gamma-glutamylamino-butanoyl-BtrI (MNXM727092) + O2 (MNXM735438) = FMN (MNXM1364147) + 2-H-4-G-glutamylamino-butanoyl-BtrI (MNXM727089) + H2O (WATER)
Not balanced or not checked.
Compounds:
- FMNH2 (MNXM1107623; chebi:57618), C17H21N4O9P, charge -2, SMILES CC1=C(C)C=C2C(=C1)NC1=C(NC(=O)NC1=O)N2C[C@H](O)[C@H](O)[C@H](O)COP(=O)([O-])[O-]
- 4-gamma-glutamylamino-butanoyl-BtrI (MNXM727092; seedM:cpd22121), C9H15N2O4S*, charge 0, SMILES [*]SC(=O)CCCNC(=O)CC[C@H]([NH3+])C(=O)[O-]
- O2 (MNXM735438; chebi:15379), O2, charge 0, SMILES O=O
- FMN (MNXM1364147; chebi:17621), C17H21N4O9P, charge 0, SMILES CC1=C(C)C=C2C(=C1)N=C1C(=O)NC(=O)N=C1N2C[C@H](O)[C@H](O)[C@H](O)COP(=O)(O)O
- 2-H-4-G-glutamylamino-butanoyl-BtrI (MNXM727089; seedM:cpd21867), C9H15N2O5S*, charge 0, SMILES [*]SC(=O)[C@@H](O)CCNC(=O)CC[C@H]([NH3+])C(=O)[O-]
- H2O (WATER; mnx:WATER), H2O, charge 0, SMILES [H]O[H]

The same reaction in each source database:
- ModelSEED: O2 + FMNH2 + 4-gamma-glutamylamino-butanoyl-BtrI = H2O + FMN + 2-H-4-G-glutamylamino-butanoyl-BtrI

Names: 4-(L-gamma-glutamylamino)butanoyl-[BtrI acyl-carrier protein] monooxygenase; RXN-13216.c; 4-(gamma-L-glutamylamino)butanoyl-[BtrI acyl-carrier protein] monooxygenase
EC numbers: 1.14.14.-; 1.14.14.13 (4-(gamma-L-glutamylamino)butanoyl-[BtrI acyl-carrier protein] monooxygenase)
Source identifiers: ModelSEED rxn23476
MetaNetX MNXR176625
